Relations of Homo sapiens TMEM44 in Comparative Toxicogenomics Database, through Pathway Commons
Gene-to-gene relations here were derived automatically, often by joining two papers through a shared chemical. They need not mean that one gene acts on the other.

TMEM44 has its expression controlled by NOG [PMID 27188386]; TGFB1 [PMID 30165855].
TMEM44 is affected by 17beta-estradiol [PMID 20106945, 30165855]; 3,3',5-triiodo-L-thyronine [PMID 23397585]; 5-aza-2'-deoxycytidine [PMID 23300844]; Aflatoxin B2 alpha [PMID 30157460]; CGP 52608 [PMID 28238834]; Copper [PMID 24690739]; FR900359 [PMID 37730182]; N(alpha)-methyl-L-tryptophan [PMID 31054353]; O-methyleugenol [PMID 32234424]; acrylamide [PMID 32763439]; aflatoxin B1 [PMID 22100608, 27153756, 30157460]; belinostat [PMID 27188386]; benzo[a]pyrene [PMID 30157460, 32234424, 32417428]; bisphenol A [PMID 25181051, 30816183, 31601247, 33670352]; cisplatin [PMID 23300844]; copper(II) sulfate [PMID 19549813]; dexamethasone [PMID 25047013]; dimethylarsinous acid [PMID 23487506]; disulfiram [PMID 24690739]; dorsomorphin [PMID 27188386]; fulvestrant [PMID 31601247]; isobutanol [PMID 29432896]; methyl methanesulfonate [PMID 23649840, 26011545]; phenylmercury acetate [PMID 26272509, 27188386]; sodium arsenite [PMID 29301061].
TMEM44 is affected by temozolomide [PMID 31758290]; valproic acid [PMID 23179753, 25979313, 26272509, 27188386, 28001369].
TMEM44 is in a complex with RORA.